GRIK1
Arabidopsis thaliana, iPTMnet

Note: the organism is that of the substrates

Substrates (phosphorylation sites) (3):
- GRIK1 (geminivirus rep interacting kinase 1): T154 (UniProt); PMID 20164192
- KIN11 (SNF1 kinase homolog 11): T176 (UniProt); PMID 19339507
- KIN10 (SNF1 kinase homolog 10): T175 (UniProt); PMID 19302419
